Organism: Hyphomonas neptunium (strain ATCC 15444)

Sub-pathway: L-glutamate 5-semialdehyde from L-glutamate
Step 2 of 2: Gamma-glutamyl phosphate reductase, gene proA (HNE_3429), UniProt Q0BWP1, EC 1.2.1.41
  L-glutamate 5-semialdehyde + phosphate + NADP(+) = L-glutamyl 5-phosphate + NADPH + H(+) [RHEA:19541]
  Location: Cytoplasm
  Evidence for the pathway: by sequence model

Pathway: L-proline biosynthesis (amino-acid biosynthesis) in Hyphomonas neptunium (strain ATCC 15444).
